Organism: Homo sapiens
Source: HGNC, mainclass

Members (6):
1. EED, EZH1, EZH2, RBBP4, RBBP7, SUZ12

Category: Polycomb repressive complex 2